A glycan

[Properties]
- Mass: 504.4
- Composition: (Gal)1 (Glc)2

This glycan is (Gal)1 (Glc)2.
KEGG glycan G09638

[Cross-references]
- CCSD
- GlyTouCan: G36996YR
- JCGGDB: JCGG-STR014848
